Reaction: 2 Na(+) [side 1] + L-glutamate [side 1] = 2 Na(+) [side 2] + L-glutamate [side 2]
Mass and charge balanced. Transport between compartments.
Compounds:
- Na(+) (MNXM27; chebi:29101), Na, charge 1, SMILES [Na+]
- L-glutamate (MNXM741173; chebi:29985), C5H8NO4, charge -1, SMILES [NH3+][C@@H](CCC(=O)[O-])C(=O)[O-]

The same reaction in each source database:
- MetaCyc: 2 Na+ [outside] + L-glutamate [outside] <=> 2 Na+ [inside] + L-glutamate [inside]
- Rhea: L-glutamate(in) + 2 Na(+)(in) = L-glutamate(out) + 2 Na(+)(out)
- ModelSEED: L-Glutamate [outside] + 2 Na+ [outside] = L-Glutamate [inside] + 2 Na+ [inside]

Names: glutamate:Na+ symport; TRANS-RXN-122.cp

Source identifiers: MetaCyc TRANS-RXN-122, Rhea 29031, ModelSEED rxn29048
MetaNetX MNXR195440
